HutC regulon
Shewanella pealeana ATCC 700345, RegPrecise 3

Biological process: Histidine utilization
Effector: cis-Urocanic acid
Regulator family: GntR/Others
Regulator locus tag: Spea_4170
Regulog: HutC - Shewanellaceae
Regulator type: Transcription factor
Regulation mode: repressor
Size: 4 genes in 2 operons
Method: comparative genomics reconstruction; positions are relative to the first gene's start codon

Regulated operons:
- hutC-hutU-hutH. Sites: TAGCTTGTGTTTACTTGTAT at -96 (score 5.3); TTACTTGTATATACAAGCTA at -86 (score 6.1). Genes: hutC (Spea_4170): Histidine utilization repressor, GntR family; hutU (Spea_4169): Urocanate hydratase (EC 4.2.1.49); hutH (Spea_4168): Histidine ammonia-lyase (EC 4.3.1.3).
- hutI. Sites: TAGCTTGTATATACAAGTAA at -97 (score 6.5); ATACAAGTAAACACAAGCTA at -87 (score 3.9). Genes: hutI (Spea_4171): Imidazolonepropionase (EC 3.5.2.7).
